Organism: Homo sapiens

Regulation collected from pathway and interaction resources:
1. LRRK2 (Leucine-rich repeat serine/threonine-protein kinase 2) inhibits [this gene product] [HINT, IntAct, RLIMS-P, SIGNOR, Sparser, iPTMnet; PMID 22998870, 25501810, 24778241, 32061929]
2. ITCH (E3 ubiquitin-protein ligase Itchy homolog) activates [this gene product] [BioGRID, Cui2007, DOMINO, HINT, HPRD, InnateDB, Lit-BM-17, SPIKE; PMID 14684745, 26613292, 17038327]
3. CBL (E3 ubiquitin-protein ligase CBL) activates [this gene product] [SPIKE, Wang; PMID 11894095, 16713569]
4. MAP4K3 (Mitogen-activated protein kinase kinase kinase kinase 3) acts on [this gene product] [HPRD, PhosphoPoint, SPIKE; PMID 11384986, 16713569]
5. ROCK1 (Rho-associated protein kinase 1) activates [this gene product] [NCI-PID, Wang; PMID 16164598]
6. ROCK2 (Rho-associated protein kinase 2) inhibits (majority of sources) or activates [this gene product] [NCI-PID, PhosphoSite, SIGNOR, Wang, iPTMnet; PMID 16164598]
7. Signalling regulators without a cited paper, each activates [this gene product]: DNAL4, EFNB1, EFNB2, EFNB3, EGF, EPHB2, EPS15L1, MAPK1 [Wang]
8. Signalling regulators without a cited paper, each acts on [this gene product]: SCYL1 [PhosphoPoint]
9. hsa-miR-330 targets the mRNA of [this gene product] [miRTarBase, ncRDeathDB; PMID 23029364, 24736727]
10. hsa-miR-107 targets the mRNA of [this gene product] [miRTarBase; PMID 27038654]
11. hsa-miR-330-5p targets the mRNA of [this gene product] [ncRDeathDB; PMID 24736727]
12. Phosphorylation at Thr14 by ROCK2 [NCI-PID, PhosphoSite, SIGNOR; PMID 16164598]
13. Phosphorylation at Ser75 by LRRK2 [RLIMS-P, SIGNOR, Sparser; PMID 22998870, 24778241, 32061929]
14. Binding partners, no direction known: ACTG1 [HPRD, SPIKE; PMID 16169070, 16713569]; ADAM15 [HPRD, Lit-BM-17, SPIKE; PMID 10531379, 16374509, 16713569]; ADAM9 [Lit-BM-17, SPIKE; PMID 10531379, 16713569]; AMPH [HINT, HPRD; PMID 12456676, 9341169, 9315708]; ATXN2 [HINT, HPRD, IntAct, Lit-BM-17, SPIKE; PMID 16115810, 18602463, 16713569]; BIN1 [HPRD, SPIKE; PMID 9315708, 16713569]; DNM1 [CA1, Cui2007, DOMINO, HINT, HPRD, LMPID, Lit-BM-17, SPIKE, Wang; PMID 10490020, 15834155, 12456676, 9341169, 11877424, 9238017, 16713569]; DNM2 [DOMINO, HINT, IntAct, LMPID, Lit-BM-17, SPIKE; PMID 15834155, 16696976, 17257598]; EGFL6 [HPRD, Lit-BM-17, SPIKE; PMID 16169070, 21900206, 16713569]; EGFR [HINT, IntAct, Lit-BM-17, SPIKE, Wang; PMID 11894095, 24658140, 25402006, 31980649, 15456872, 24854121]; EMD [HPRD, Lit-BM-17, SPIKE; PMID 16169070, 16713569]; ERH [HPRD, SPIKE; PMID 16169070, 16713569]; HLA-DQA1 [HPRD, SPIKE; PMID 16169070, 16713569]; IL6 [HPRD, InnateDB, SPIKE; PMID 16169070, 16713569]; PDCD6IP [HINT, HPRD, Lit-BM-17, SPIKE; PMID 12034747, 17174262, 17350572, 15456872, 16713569]; RAPH1 [HINT, IntAct, Lit-BM-17; PMID 24076656, 25517094]; SH3GL1 [HINT, IntAct, Lit-BM-17, SPIKE; PMID 16115810, 33961781, 35271311, 21900206, 26186194, 17145710]; [this gene product] [DIP, HINT, HPRD, IntAct, Lit-BM-17, NetPath; PMID 20404169, 25517094, 10531379, 16115810, 16763557, 11894095]; SH3GL3 [HINT, HPRD, IntAct, Lit-BM-17, SPIKE; PMID 16115810, 33961781, 21900206, 26186194, 17145710]; SH3KBP1 [Cui2007, DOMINO, HINT, HPRD, IntAct, Lit-BM-17, NetPath, SPIKE, Wang; PMID 11894096, 11894095, 16164598, 12218189, 21900206, 15456872]; SYNJ1 [DOMINO, HINT, HPRD, LMPID, Lit-BM-17, SPIKE; PMID 11292345, 10542231, 9238017, 9341169, 16713569]; TCEA2 [HPRD, SPIKE; PMID 16169070, 16713569]

Intercellular roles and location: intracellular
NetPath pathways: Epidermal growth factor receptor (EGFR)

Target: SH3GL2
Identifier: Q99962
Protein name: Endophilin-A1